Transport of Notch receptor precursor to golgi
Signed pathway graph from Reactome. Organism: Homo sapiens.

- NOTCH2 activates or gives rise to (+) NOTCH2
- NOTCH3 activates or gives rise to (+) NOTCH3
- NOTCH4 activates or gives rise to (+) NOTCH4
- UniProt:P46531 NOTCH1 activates or gives rise to (+) UniProt:P46531 NOTCH1

Genes (4): NOTCH1, NOTCH2, NOTCH3, NOTCH4